OptFlux repository model iCyh755: Porphyrin and chlorophyll metabolism
Organism: an organism that the file does not name
50 reactions and 46 genes.
The model file names no subsystems; reactions are grouped by the subsystem or pathway that their identifiers have in BiGG, VMH, KEGG or MetaCyc, so a group may be only a fragment of its pathway.

1. 5-Aminolevulinate hydro-lyase(adding 5-aminolevulinate and, EC 4.2.1.24
   2 5-Aminolevulinate → 2 H2O + H+ + Porphobilinogen  (cytosol)
   Genes: Cyan8802_1584 or Cyan8802_0804

2. Porphobilinogen ammonia-lyase (polymerizing), EC 2.5.1.61
   H2O + 4 Porphobilinogen → 4 NH3 + Hydroxymethylbilane  (cytosol)
   Genes: Cyan8802_2032

3. Hydroxymethylbilane hydro-lyase(cyclizing), EC 4.2.1.75
   Hydroxymethylbilane → H2O + UroporphyrinogenIII  (cytosol)
   Genes: Cyan8802_1057

4. S-Adenosyl-L-methionine:uroporphyrin-III C-methyltransferase, EC 2.1.1.107
   2 S-Adenosyl-L-methionine + UroporphyrinogenIII → 2 H+ + 2 S-Adenosyl-homocysteine + Precorrin 2  (cytosol)
   Genes: Cyan8802_2337 or Cyan8802_1057

5. precorrin-3B C17-methyltransferase, EC 2.1.1.131
   S-Adenosyl-L-methionine + Precorrin 3A ⇌ H+ + S-Adenosyl-homocysteine + Cobalt-precorrin 4  (cytosol)
   Genes: Cyan8802_2485

6. cobalt-precorrin-4 methyltransferase, EC 2.1.1.133
   S-Adenosyl-L-methionine + Cobalt-precorrin 4 ⇌ S-Adenosyl-homocysteine + Cobalt-precorrin 5  (cytosol)
   Genes: Cyan8802_4305

7. S-Adenosyl-L-methionine:uroporphyrin-III C-methyltransferase, EC 2.1.1.107
   NAD + Precorrin 2 ⇌ NADH + H+ + Sirohydrochlorin  (cytosol)
   Genes: Cyan8802_2337 or Cyan8802_1057

8. sirohydrochlorin cobalt-lyase, EC 4.99.1.3
   2 H+ + Sirohydrochlorin + Co2+ ⇌ Precorrin 2  (cytosol)
   Genes: Cyan8802_3890

9. S-adenosyl-L-methionine:cobalt-factor-II C20-methyltransferase, EC 2.1.1.130
   S-Adenosyl-L-methionine + Precorrin 2 → H+ + S-Adenosyl-homocysteine + Precorrin 3A  (cytosol)
   Genes: Cyan8802_3020

10. Uroporphyrinogen-III carboxy-lyase, EC 4.1.1.37
   4 H+ + UroporphyrinogenIII → 4 CO2 + CoproporphyrinogenIII  (cytosol)
   Genes: Cyan8802_3121

11. Coproporphyrinogen:oxygen oxidoreductase(decarboxylating), EC 1.3.3.3
   O2 + 2 H+ + CoproporphyrinogenIII → 2 H2O + 2 CO2 + ProtoporphyrinogenIX  (cytosol)
   Genes: Cyan8802_1178

12. Protoporphyrin ferro-lyase, EC 4.99.1.1
   Fe2+ + Protoporphyrin → 2 H+ + Heme  (cytosol)
   Genes: Cyan8802_0327 or Cyan8802_1758

13. protoheme IX farnesyltransferase, EC 2.5.1.-
   H2O + Heme + Farnesyldiphosphate ⇌ PPi + hemeO  (cytosol)
   Genes: Cyan8802_0253

14. rxn06456
   Hemoglobin ⇌ Heme + Globin  (cytosol)

15. (S)-4-Amino-5-oxopentanoate 4,5-aminomutase, EC 5.4.3.8
   5-Aminolevulinate ⇌ L-Glutamate1-semialdehyde  (cytosol)
   Genes: Cyan8802_2411

16. Mg-protoporphyrin IX magnesium-lyase, EC 6.6.1.1
   H2O + ATP + Protoporphyrin + Mg → 2 H+ + ADP + Phosphate + Mg-protoporphyrin IX  (cytosol)
   Genes: Cyan8802_0467

17. S-adenosyl-L-methionine:magnesium-protoporphyrin-IX, EC 2.1.1.11
   S-Adenosyl-L-methionine + Mg-protoporphyrin IX → S-Adenosyl-homocysteine + Mg-Protoporphyrin IX 13-monomethyl ester  (cytosol)
   Genes: Cyan8802_4433

18. magnesium-protoporphyrin-IX 13-monomethyl ester,NADPH:oxygen, EC 1.14.13.81
   O2 + H+ + NADPH + Mg-Protoporphyrin IX 13-monomethyl ester → H2O + NADP + 13(1)-Hydroxy-Mg-protoporphyrin IX 13-monomethyl ester  (cytosol)
   Genes: (Cyan8802_2312) or (Cyan8802_3758)

19. magnesium-protoporphyrin-IX 13-monomethyl ester,NADPH:oxygen, EC 1.14.13.81
   O2 + H+ + NADPH + 13(1)-Hydroxy-Mg-protoporphyrin IX 13-monomethyl ester → 2 H2O + NADP + 13(1)-Oxo-Mg-protoporphyrin IX 13-monomethyl ester  (cytosol)
   Genes: (Cyan8802_2312) or (Cyan8802_3758)

20. magnesium-protoporphyrin-IX 13-monomethyl ester,NADPH:oxygen, EC 1.14.13.81
   O2 + H+ + NADPH + 13(1)-Oxo-Mg-protoporphyrin IX 13-monomethyl ester → 2 H2O + NADP + Divinylprotochlorophyllide  (cytosol)
   Genes: (Cyan8802_2312) or (Cyan8802_3758)

21. chlorophyllide-a:NADP+ oxidoreductase, EC 1.3.1.75
   H+ + NADPH + Divinylprotochlorophyllide → NADP + Protochlorophyllide  (cytosol)

22. protochlorophyllide reductase, EC 1.3.1.33
   H+ + NADPH + Protochlorophyllide → NADP + Chlorophyllide  (cytosol)
   Genes: Cyan8802_3774

23. chlorophyllide-a:phytyl-diphosphate phytyltransferase, EC 2.5.1.62
   H+ + Chlorophyllide + Phytyl diphosphate ⇌ PPi + Chlorophyll a  (cytosol)
   Genes: Cyan8802_1892

24. protochlorophyllide reductase, EC 1.18.-.-
   3 H2O + 2 ATP + Protochlorophyllide ⇌ 0.5 O2 + H+ + 2 ADP + 2 Phosphate + Chlorophyllide  (cytosol)
   Genes: Cyan8802_3204 and Cyan8802_0817 and Cyan8802_0819

25. precorrin-6Y:NADP+ oxidoreductase, EC 1.3.1.54
   H+ + NADPH + Precorrin 6A → NADP + Precorrin 6B  (cytosol)
   Genes: Cyan8802_4070

26. S-Adenosyl-L-methionine:1-precorrin-6Y C5,15-methyltransferase, EC 2.1.1.132
   2 S-Adenosyl-L-methionine + Precorrin 6B → 2 H+ + CO2 + 2 S-Adenosyl-homocysteine + Precorrin 8  (cytosol)
   Genes: Cyan8802_1505

27. Precorrin 8X 11,12-methylmutase, EC 5.4.1.2
   H+ + Precorrin 8 → Hydrogenobyrinate  (cytosol)
   Genes: Cyan8802_1340 or Cyan8802_1504

28. hydrogenobyrinic acid a,c-diamide synthase, EC 6.3.5.9
   2 H2O + 2 ATP + 2 L-Glutamine + Hydrogenobyrinate → 2 L-Glutamate + 2 H+ + 2 ADP + 2 Phosphate + Hydrogenobyrinate diamide  (cytosol)
   Genes: Cyan8802_0442

29. L-Glutamate:tRNA(Glu) ligase (AMP-forming), EC 6.1.1.17
   L-Glutamate + ATP + tRNA-Glu → PPi + AMP + L-Glutamyl-tRNA-Glu  (cytosol)
   Genes: Cyan8802_2361

30. L-glutamate-semialdehyde: NADP+, EC 1.2.1.70
   H+ + NADPH + L-Glutamyl-tRNA-Glu → NADP + tRNA-Glu + L-Glutamate1-semialdehyde  (cytosol)
   Genes: Cyan8802_2469

31. Cobyrinic acid A,C-diamide synthase, EC 6.3.1.-
   2 H2O + 2 ATP + 2 L-Glutamine + Cobyrinate ⇌ 2 L-Glutamate + 2 H+ + 2 ADP + 2 Phosphate + Cob(II)yrinate diamide  (cytosol)
   Genes: Cyan8802_0442

32. hydrogenobyrinic-acid-a,c-diamide:cobalt cobalt-ligase (ADP-forming), EC 6.6.1.2
   H2O + ATP + Co2+ + Hydrogenobyrinate diamide → 3 H+ + ADP + Phosphate + Cob(II)yrinate diamide  (cytosol)
   Genes: Cyan8802_2815

33. S-Adenosyl-L-methionine:precorrin-3B C17-methyltransferase, EC 2.1.1.131
   S-Adenosyl-L-methionine + Precorrin 3B → 2 H+ + S-Adenosyl-homocysteine + Precorrin 4  (cytosol)
   Genes: Cyan8802_2485

34. S-adenosyl-L-methionine:precorrin-4 C11 methyltransferase, EC 2.1.1.133
   S-Adenosyl-L-methionine + Precorrin 4 → H+ + S-Adenosyl-homocysteine + Precorrin 5  (cytosol)
   Genes: Cyan8802_4305

35. ATP:cob(I)yrinic acid-a,c-diamide Cobeta-adenosyltransferase, EC 2.5.1.17
   ATP + Cob(I)yrinate diamide → H+ + Triphosphate + Adenosyl cobyrinate diamide  (cytosol)
   Genes: Cyan8802_3572

36. adenosylcobyric acid synthase (glutamine-hydrolysing), EC 6.3.5.10
   4 H2O + 4 ATP + 4 L-Glutamine + Adenosyl cobyrinate diamide → 4 L-Glutamate + 4 H+ + 4 ADP + 4 Phosphate + Adenosylcobyric acid  (cytosol)
   Genes: Cyan8802_1655

37. adenosylcobinamide amidohydrolase, EC 3.5.1.90
   Adenosylcobyric acid + 1-Aminopropan-2-ol → H2O + Adenosyl cobinamide  (cytosol)
   Genes: Cyan8802_3857

38. Adenosyl cobinamide kinase, EC 2.7.1.156
   ATP + Adenosyl cobinamide → H+ + ADP + Adenosyl cobinamide phosphate  (cytosol)
   Genes: Cyan8802_1571

39. Adenosyl cobinamide phosphate guanyltransferase, EC 2.7.7.62
   H+ + GTP + Adenosyl cobinamide phosphate → PPi + Adenosylcobinamide-GDP  (cytosol)
   Genes: Cyan8802_1571

40. Adenosylcobalamin 5'-phosphate synthase, EC 2.7.8.26
   Adenosylcobinamide-GDP + alpha-Ribazole → GMP + Calomide  (cytosol)
   Genes: Cyan8802_1196

41. adenosylcobyric acid:(R)-1-aminopropan-2-yl phosphate ligase, EC 6.3.1.10
   ATP + Adenosylcobyric acid + (R)-1-Aminopropan-2-yl phosphate → 2 H+ + ADP + Phosphate + Adenosyl cobinamide phosphate  (cytosol)
   Genes: Cyan8802_3857

42. adenosylcobyric acid:(R)-1-aminopropan-2-ol ligase (ADP-forming), EC 6.3.1.10
   ATP + Adenosylcobyric acid + 1-Aminopropan-2-ol → H+ + ADP + Phosphate + Adenosyl cobinamide  (cytosol)
   Genes: Cyan8802_3857

43. precorrin-6A reductase, EC 1.3.1.54
   H+ + NADPH + Cobalt-precorrin 6 ⇌ NADP + Cobalt-precorrin 6B  (cytosol)
   Genes: Cyan8802_4070

44. precorrin-8X methylmutase, EC 5.4.1.2
   Cobalt-precorrin 8 ⇌ Cobyrinate  (cytosol)
   Genes: Cyan8802_1340 or Cyan8802_1504

45. Hemoglobin:oxygen oxidoreductase (alpha-methylene-oxydizing,, EC 1.14.99.3
   3 O2 + FADH2 + Hemoglobin → 3 H2O + FAD + fe3 + CO + Biliverdin + Globin  (cytosol)
   Genes: Cyan8802_0098 or Cyan8802_1414

46. (3Z)-phycocyanobilin:ferredoxin oxidoreductase, EC 1.3.7.5
   4 H+ + 2 Reduced ferredoxin + Biliverdin ⇌ 2 Oxidized ferredoxin + (3Z)-Phycocyanobilin  (cytosol)
   Genes: Cyan8802_1748

47. Fe(II):oxygen oxidoreductase, EC 1.16.3.1
   O2 + 4 H+ + 4 Fe2+ ⇌ 2 H2O + 4 fe3  (cytosol)
   Genes: Cyan8802_3659 or Cyan8802_4105

48. Nicotinate-nucleotide:dimethylbenzimidazole, EC 2.4.2.21
   Nicotinate ribonucleotide + Dimethylbenzimidazole ⇌ H+ + Niacin + alpha-Ribazole 5'-phosphate  (cytosol)
   Genes: Cyan8802_2793

49. alpha-ribazole 5-phosphate phosphatase, EC 3.1.3.73
   H2O + alpha-Ribazole 5'-phosphate → H+ + Phosphate + alpha-Ribazole  (cytosol)
   Genes: Cyan8802_3311 or Cyan8802_3312

50. L-threonine-O-3-phosphate carboxy-lyase, EC 4.1.1.81
   H+ + L-Threonine phosphate → CO2 + (R)-1-Aminopropan-2-yl phosphate  (cytosol)
   Genes: Cyan8802_3160

Genes: Cyan8802_2361, Cyan8802_1584, Cyan8802_0804, Cyan8802_2032, Cyan8802_0327, Cyan8802_1758, Cyan8802_2411, Cyan8802_1057, Cyan8802_2337, Cyan8802_3121, Cyan8802_1178, Cyan8802_3774, Cyan8802_0467, Cyan8802_3020, Cyan8802_4433, Cyan8802_1505, Cyan8802_4070, Cyan8802_1340, Cyan8802_1504, Cyan8802_2485, Cyan8802_4305, Cyan8802_3572, Cyan8802_1571, Cyan8802_1655, Cyan8802_3890, Cyan8802_2312, Cyan8802_3758, Cyan8802_1892, Cyan8802_0098, Cyan8802_1414, Cyan8802_2469, Cyan8802_1748, Cyan8802_1196, Cyan8802_3857, Cyan8802_2815, Cyan8802_3204, Cyan8802_0817, Cyan8802_0819, Cyan8802_0253, Cyan8802_0442, Cyan8802_2793, Cyan8802_3160, Cyan8802_3311, Cyan8802_3312, Cyan8802_3659, Cyan8802_4105